Candidate Homo sapiens genes, from OCR of the figure and alias matching: TXNIP, NLRP3, TLR4, MYD88

Caption: a Direct effects. Lico A could induce autophagy activation and Nrf2 upregulation to alleviate inflammation and oxidative stress through the inhibition of Txnip-NLRP3 as well as TLR4-NF-κB and -MAPK signaling pathway activation, which improves LPS/GlaN-caused by ALI. b Compensatory effects. Knockout of Nrf2 may promote compensatory effects of autophagy activation which reduces the sensitivity of mice to LPS/GlaN; and strengthen Lico A-induced autophagy activation which enhances the ability of Lico A to protect liver injury in Nrf2−/− mice
Paper: Nrf2 signaling and autophagy are complementary in protecting lipopolysaccharide/d-galactosamine-induced acute liver injury by licochalcone A. Hongming Lv, et al. Cell Death Dis. 2019 Apr;10(4):313. PMC6450927, F10
Pathway figure: Nrf2 signaling and autophagy are complementary in protecting lipopolysaccharide/d-galactosamine-induced acute liver injury by licochalcone A
